TCA cycle

Organism: Bacillus subtilis 168
Source: SubtiWiki functional category

Genes and their functions:
- ccpC (BSU_14140): regulation of tricarboxylic acid branch of the TCA cycle
   product: transcriptional repressor (LysR family)
- citB (BSU_18000): TCA cycle
   product: aconitase, trigger enzyme
   EC: 4.2.1.3
   reaction: citrate => isocitrate (according to UniProt); 3-hydroxybutane-1,2,3-tricarboxylate => 2-methyl-cis-aconitate + H2O (according to UniProt); Binding to iron responsive elements (IRE RNA) in the absence of the FeS cluster [PMID 23354745, 10468622]; 2-methylaconitate => 2-methyl-isocitrate in the methylcitric acid cycle [PMID 28956599]
   cofactors: FeS cluster [PMID 29292548]
- citG (BSU_33040): TCA cycle
   product: fumarate hydratase
   EC: 4.2.1.2
   reaction: (S)-malate => fumarate + H2O (according to UniProt)
   localization: forms discrete foci in the cytoplasm [PMID 29140245]; colocalizes with DNA upon DNA damage (MMS treatment) [PMID 29140245]
- citZ (BSU_29140): TCA cycle
   product: citrate synthase II
   EC: 2.3.3.1
   reaction: acetyl-CoA + H2O + oxaloacetate => citrate + CoA + H+ (according to UniProt)
   effectors: Inhibited by acetyl-CoA, 2-oxoglutarate and NADH [PMID 4211224] FEBS Letters; Inhibited by citrate and CoA (competitively against acetyl-CoA and non-competitively against oxaloacetate) [PMID 4211224]; Inhibited by ATP competitively in B. subtilis strain 168 and HS 1A17 [PMID 4980242] [PMID 4211224]; In B. subtilis strain HS 2A2, ATP inhibits a non-competitive fashion [PMID 4211224]; Activated by AMP [PMID 4211224]
   modification: phosphorylation on Ser-284 [PMID 17218307]
   localization: cytoplasm (homogeneously distributed throughout the cell) [PMID 24825009]
- icd (BSU_29130): TCA cycle
   product: isocitrate dehydrogenase
   EC: 1.1.1.42
   reaction: isocitrate + NADP+ => 2-oxoglutarate + CO2 + NADPH (according to UniProt)
   cofactors: Mg2+, Mn2+, NADP+
   effectors: Inhibited by glyoxylate, oxaloacetate and oxalomalate [PMID 4147570]
   modification: phosphorylated on Arg-180 [PMID 22517742]; phosphorylated [PMID 17726680], [PMID 16493705]; in vitro phosphorylated by prkC on Thr-138, Thr-147, and Thr-396 [PMID 20389117]
- mdh (BSU_29120): TCA cycle
   product: malate dehydrogenase
   EC: 1.1.1.37
   reaction: (S)-malate + NAD+ => H+ + NADH + oxaloacetate (according to UniProt)
   cofactors: NAD+
   effectors: Inhibited by Mg2+, Ca2+, Zn2+, Ag2+ and Hg2+ [PMID 14284712] [PMID 922015]; Inhibited by oxaloacetate (above 1mM) and malate (above 7,7mM) [PMID 14284712]
   modification: phosphorylated on Arg-156 [PMID 22517742]; phosphorylation on Ser-149 [PMID 17218307]
   localization: cytoplasm (according to UniProt); membrane associated [PMID 18763711]
- odhA (BSU_19370): TCA cycle
   product: 2-oxoglutarate dehydrogenase (E1 subunit)
   EC: 1.2.4.2
   reaction: 2-oxoglutarate + [dihydrolipoyllysine-residue succinyltransferase]-(R)-N6-lipoyl-L-lysine + H+ => [dihydrolipoyllysine-residue succinyltransferase]-(R)-N6-(S8-succinyldihydrolipoyl)-L-lysine + CO2 (according to UniProt)
   cofactors: TPP [PMID 35988322]
   modification: phosphorylated on Arg-66 and Arg-621 [PMID 22517742]
   localization: cytoplasm (according to UniProt)
- odhB (BSU_19360): TCA cycle
   product: 2-oxoglutarate dehydrogenase complex
   EC: 2.3.1.61
   reaction: (R)-N6-dihydrolipoyl-L-lysyl-[2-oxoglutarate dehydrogenase complex component E2] + succinyl-CoA => (R)-N6-(S8-succinyldihydrolipoyl)-L-lysyl-[2-oxoglutarate dehydrogenase complex component E2] + CoA (according to UniProt)
   cofactors: lipoic acid (on Lys-42), can be removed by srtN [PMID 28900027]
   modification: phosphorylated on several Arg residues [PMID 24263382]
   localization: membrane associated [PMID 18763711]
- pdhA (BSU_14580): links glycolysis and TCA cycle
   product: pyruvate dehydrogenase (E1 alpha subunit)
   EC: 1.2.4.1
   reaction: [dihydrolipoyllysine-residue acetyltransferase]-(R)-N6-lipoyl-L-lysine + H+ + pyruvate => [dihydrolipoyllysine-residue acetyltransferase]-(R)-N6-(S8-acetyldihydrolipoyl)-L-lysine + CO2 (according to UniProt)
   cofactors: TPP [PMID 35988322]
   effectors: Inhibited thiamine 2-thiothiazolone diphosphate and NADH [PMID 6414463]; Low sensibility to NADPH; inhibited upon interaction with pdhI [PMID 36815589]
   kinetics: Michaelis-Menten [PMID 6414463]
   localization: colocalizes with the nucleoid (depending on the availability of pyruvate) [PMID 24825009]
- pdhB (BSU_14590): links glycolysis and TCA cycle
   product: pyruvate dehydrogenase (E1 beta subunit)
   EC: 1.2.4.1
   reaction: [dihydrolipoyllysine-residue acetyltransferase]-(R)-N6-lipoyl-L-lysine + H+ + pyruvate => [dihydrolipoyllysine-residue acetyltransferase]-(R)-N6-(S8-acetyldihydrolipoyl)-L-lysine + CO2 (according to UniProt)
   effectors: Inhibited thiamine 2-thiothiazolone diphosphate and NADH [PMID 6414463]; Low sensibility to NADPH; inhibited upon interaction with pdhI [PMID 36815589]
   kinetics: Michaelis-Menten [PMID 6414463]
   modification: phosphorylation on (Ser-302 OR Ser-306) [PMID 17218307]
   localization: membrane associated [PMID 18763711]
- pdhC (BSU_14600): links glycolysis and TCA cycle
   product: pyruvate dehydrogenase (dihydrolipoamide acetyltransferase E2 subunit)
   EC: 2.3.1.12
   reaction: (R)-N6-dihydrolipoyl-L-lysyl-[protein] + acetyl-CoA => (R)-N6-(S8-acetyldihydrolipoyl)-L-lysyl-[protein] + CoA (according to UniProt)
   cofactors: lipoic acid (on Lys-43), can probably be removed by srtN [PMID 28900027]
   effectors: Inhibited by thiamine 2-thiothiazolone diphosphate and NADH [PMID 6414463]; Low sensibility to NADPH
   kinetics: Michaelis-Menten [PMID 6414463]
   modification: phosphorylated (Ser/Thr/Tyr) [PMID 17726680]
   localization: membrane associated [PMID 18763711]; cytoplasm (homogeneously distributed throughout the cell) [PMID 24825009]
- pdhD (BSU_14610): links glycolysis and TCA cycle, enzyme in TCA cycle
   product: dihydrolipoamide dehydrogenase E3 subunit of both pyruvate dehydrogenase and 2-oxoglutarate dehydrogenase complexes
   EC: 1.8.1.4
   reaction: Protein N6-(dihydrolipoyl)lysine + NAD+ => protein N6-(lipoyl)lysine + NADH2 (according to UniProt)
   cofactors: FAD (according to UniProt)
   effectors: Inhibited thiamine 2-thiothiazolone diphosphate and NADH [PMID 6414463]; Low sensibility to NADPH [PMID 6414463]
   kinetics: Michaelis-Menten [PMID 6414463]
   modification: phosphorylated (Ser/Thr/Tyr) [PMID 17726680]
   localization: cytoplasm (according to UniProt)
- pdhI (BSU_18060): control of pyruvate dehydrogenase activity
   product: inhibitor of pyruvate dehydrogenase
   reaction: binds to pdhA and pdhB to inhibit pyruvate dehydrogenase activity [PMID 36815589]
- pycA (BSU_14860): replenishment of the oxaloacetate pool
   product: pyruvate carboxylase
   reaction: ATP + hydrogencarbonate + pyruvate => ADP + H+ + oxaloacetate + phosphate (according to UniProt)
   cofactors: biotin [PMID 24816803]
   effectors: allosteric activation by acetyl-CoA [PMID 22120519, 4146915]; feedback inhibition by aspartate [PMID 35130724]; Apo-darB stimulates pycA activity (by increasing Vmax of the reaction) [PMID 35130724]
   kinetics: Km for pyruvate (in the presence of acetyl-CoA): 0.23 mM [PMID 35130724]; Vmax 42.7 U/ mg of protein (in the absence of darB) [PMID 35130724]; Vmax 87.9 U/ mg of protein (in the presence of darB) [PMID 35130724]; Interactions; interaction with apo-darB under conditions of potassium starvation activates pycA [PMID 35130724]; the C-terminal part of pycA is required for the interaction with darB [PMID 35130724]
   localization: membrane associated [PMID 18763711]; cytoplasm (homogeneously distributed throughout the cell) [PMID 24825009]
- sdhA (BSU_28440): TCA cycle
   product: succinate dehydrogenase (flavoprotein subunit)
   reaction: menaquinone + succinate => menaquinol + fumarate [PMID 38287013]; menaquinone + malate => menaquinol + enol-oxaloacetate (minor side reaction) [PMID 38287013]
   cofactors: FAD (according to UniProt)
   effectors: Inhibited by 2-(n-Heptyl)-4-hydroxy-quinoline N-oxide [PMID 3910107]; Inhibited by enroll-oxaloacetate [PMID 38287013]; Activated by Cytochrome b558 [PMID 6799760]
   modification: phosphorylated [PMID 16493705], [PMID 17726680]
   localization: attached to the membrane [PMID 18763711]
- sdhB (BSU_28430): TCA cycle
   product: succinate dehydrogenase (iron-sulfur protein)
   reaction: quinone + succinate => quinol + fumarate (according to UniProt)
   cofactors: Fe-S cluster [PMID 29292548]
   effectors: Inhibited by 2-(n-Heptyl)-4-hydroxy-quinoline N-oxide [PMID 3910107]; Activated by Cytochrome b558 [PMID 6799760]
   localization: attached to the membrane [PMID 18763711]
- sdhC (BSU_28450): TCA cycle
   product: succinate dehydrogenase (cytochrome b558 subunit)
   cofactors: 2 protoheme IX molecules (heme bH and heme b558) [PMID 40053489, 1324713]
   effectors: Inhibited by 2-(n-Heptyl)-4-hydroxy-quinoline N-oxide [PMID 3910107]; Activated by Cytochrome b558 [PMID 6799760]
   localization: membrane protein [PMID 18763711]
- sucC (BSU_16090): TCA cycle
   product: succinyl-CoA synthetase (beta subunit)
   EC: 6.2.1.5
   reaction: ATP + CoA + succinate => ADP + phosphate + succinyl-CoA (according to UniProt)
   effectors: Inhibited by 2-oxoglutarate, ATP and NADH FEBS Letters; GTP is not accepted by the enzyme FEBS Letters
   kinetics: Reversible Michaelis-Menten FEBS Letters
   modification: phosphorylation on Ser-220 [PMID 17218307]
- sucD (BSU_16100): TCA cycle
   product: succinyl-CoA synthetase (alpha subunit)
   EC: 6.2.1.5
   reaction: ATP + CoA + succinate => ADP + phosphate + succinyl-CoA (according to UniProt)
   effectors: Inhibited by 2-oxoglutarate, ATP and NADH FEBS Letters; GTP is not accepted by the enzyme FEBS Letters
   kinetics: Reversible Michaelis-Menten FEBS Letters
   modification: phosphorylation on (Ser-19 OR Thr-20) [PMID 17218307]

Parent categories: Metabolism > Carbon metabolism > Carbon core metabolism
